MNXR175483: glutamine N-acyltransferase

Reaction: L-glutamine + ACYL-COA = CPD-427 + CoA
Not balanced or not checked.
Compounds:
- L-glutamine (MNXM37; chebi:58359), C5H10N2O3, charge 0, SMILES NC(=O)CC[C@H]([NH3+])C(=O)[O-]
- ACYL-COA (MNXM491059; seedM:cpd22234), C22H31N7O17P3S*, charge -4, SMILES [*]C(=O)SCCNC(=O)CCNC(=O)[C@H](O)C(C)(C)COP(=O)([O-])OP(=O)([O-])OC[C@H]1O[C@@H](N2C=NC3=C(N)N=CN=C32)[C@H](O)[C@@H]1OP(=O)([O-])[O-]
- CPD-427 (MNXM507036; seedM:cpd24480), C6H8N2O4*, charge -1, SMILES [*]C(=O)N[C@@H](CCC(N)=O)C(=O)[O-]
- CoA (MNXM727276; chebi:57287), C21H32N7O16P3S, charge -4, SMILES CC(C)(COP(=O)([O-])OP(=O)([O-])OC[C@H]1O[C@@H](N2C=NC3=C2N=CN=C3N)[C@H](O)[C@@H]1OP(=O)([O-])[O-])[C@@H](O)C(=O)NCCC(=O)NCCS
EC numbers: 2.3.1.68 (glutamine N-acyltransferase)

The same reaction in each source database:
- ModelSEED rxn19833 (glutamine N-acyltransferase; GLUTAMINE-N-ACYLTRANSFERASE-RXN.c; acyl-CoA:L-glutamine N-acyltransferase): L-Glutamine + ACYL-COA = CoA + H+ + CPD-427
